Organism: Pseudomonas aeruginosa PAO1
Location: Cytoplasmic
Specific function: carbon-nitrogen ligase activity, with glutamine as amido-N-donor

Protein: conserved hypothetical protein (PA0578)